Curated chemical-gene interactions, Comparative Toxicogenomics Database
Organism: Mus musculus

The compound results in decreased phosphorylation of protein:
- Akt1, Bad (PMID 21138475)

The compound results in increased expression of protein:
- Bax (PMID 21138475)

The compound results in decreased expression of mRNA:
- Bcl2 (PMID 17135264)

The compound results in decreased expression of protein:
- Bcl2 (PMID 21138475)

The compound results in increased activity of protein:
- Casp3 (PMID 12220328)

The compound affects the localization of protein:
- Mtf1 (PMID 16423564)

Interactions in context:
- 2-(4-morpholinyl)-8-phenyl-4H-1-benzopyran-4-one promotes the reaction [Melatonin inhibits the reaction [the compound results in decreased phosphorylation of AKT1 protein]] (PMID 21138475)
- Melatonin inhibits the reaction [the compound results in decreased phosphorylation of AKT1 protein] (PMID 21138475)
- Wortmannin promotes the reaction [Melatonin inhibits the reaction [the compound results in decreased phosphorylation of AKT1 protein]] (PMID 21138475)
- Melatonin inhibits the reaction [the compound results in decreased phosphorylation of BAD protein] (PMID 21138475)
- Melatonin inhibits the reaction [the compound results in increased expression of BAX protein] (PMID 21138475)
- Melatonin inhibits the reaction [the compound results in decreased expression of BCL2 protein] (PMID 21138475)
- [the compound results in increased abundance of Nitric Oxide] which results in increased activity of and results in increased cleavage of CASP1 protein (PMID 10903723)
- Melatonin inhibits the reaction [the compound results in increased activity of CASP3 protein] (PMID 12220328)
- the compound inhibits the reaction [3,5-dimethoxy-4'-hydroxystilbene results in decreased phosphorylation of CREB1 protein] (PMID 17135264)
- the compound inhibits the reaction [Quercetin results in decreased phosphorylation of CREB1 protein] (PMID 17135264)
- GPX1 protein affects the reaction [the compound promotes the reaction [Diquat results in decreased activity of SOD1 protein]] (PMID 11672444)
- GPX1 protein affects the reaction [the compound promotes the reaction [Diquat results in increased activity of SOD2 protein]] (PMID 11672444)
- GPX1 protein affects the susceptibility to [Diquat co-treated with the compound] (PMID 11672444)
- the compound promotes the reaction [Diquat results in decreased expression of GPX1 protein] (PMID 11672444)
- the compound inhibits the reaction [Streptozocin results in increased expression of IFNG protein] (PMID 15892581)
- N,N,N',N'-tetrakis(2-pyridylmethyl)ethylenediamine inhibits the reaction [the compound promotes the reaction [OPRM1 protein binds to PRKCG protein]] (PMID 18652891)
- the compound promotes the reaction [OPRM1 protein binds to PRKCA protein] (PMID 18652891)
- the compound promotes the reaction [OPRM1 protein binds to PRKCG protein] (PMID 18652891, 21235400)
- the compound promotes the reaction [OPRM1 protein binds to RAF1 protein] (PMID 21235400)
- the compound promotes the reaction [OPRM1 protein binds to RGS17 protein] (PMID 18652891)
- the compound promotes the reaction [Diquat results in decreased activity of SOD1 protein] (PMID 11672444)
- SOD1 protein affects the susceptibility to the compound (PMID 10698074)
- the compound promotes the reaction [Diquat results in increased activity of SOD2 protein] (PMID 11672444)
- [the compound results in increased abundance of Nitric Oxide] which results in increased expression of TRP53 mRNA (PMID 7673702)

Effects on cell and tissue processes:
- [L 709049 results in decreased activity of CASP1 protein] inhibits the reaction [[the compound results in increased abundance of Nitric Oxide] which results in increased apoptotic DNA fragmentation], in Thymocytes, Cells, Cultured (PMID 10903723)
- Melatonin inhibits the reaction [the compound results in increased apoptotic DNA fragmentation], in Pineal Gland, Cells, Cultured (PMID 12220328)
- [the compound results in increased abundance of Nitric Oxide] which results in increased apoptotic DNA fragmentation, in Thymocytes, Cells, Cultured (PMID 10903723, 7673702)
- the compound results in increased apoptotic DNA fragmentation, in Pineal Gland, Cells, Cultured (PMID 12220328)
- Zinc Sulfate inhibits the reaction [[the compound results in increased abundance of Nitric Oxide] which results in increased apoptotic DNA fragmentation], in Thymocytes, Cells, Cultured (PMID 7673702)
- 1,2-bis(2-aminophenoxy)ethane N,N,N',N'-tetraacetic acid acetoxymethyl ester inhibits the reaction [[the compound results in increased abundance of Nitric Oxide] which results in increased apoptotic process], in Insulin-Secreting Cells, Cell Line (PMID 10698259)
- CASP1 protein affects the reaction [[the compound results in increased abundance of Nitric Oxide] which results in increased apoptotic process], in Thymocytes, Cells, Cultured (PMID 10903723)
- CASP1 protein mutant form inhibits the reaction [[the compound results in increased abundance of Nitric Oxide] which results in increased apoptotic process], in Thymocytes, Cells, Cultured (PMID 10903723)
- [L 709049 results in decreased activity of CASP1 protein] inhibits the reaction [[the compound results in increased abundance of Nitric Oxide] which results in increased apoptotic process], in Thymocytes, Cells, Cultured (PMID 10903723)
- Melatonin inhibits the reaction [the compound results in increased apoptotic process], in Pineal Gland, Cells, Cultured (PMID 12220328)
- Melatonin inhibits the reaction [the compound results in increased apoptotic process], in Myoblasts, Cell Line (PMID 21138475)
- the compound inhibits the reaction [[TNF co-treated with Acetaminophen] results in increased apoptotic process], in Cells, Cultured, Hepatocytes (PMID 12774022)
- the compound inhibits the reaction [[TNF co-treated with diethyl maleate] results in increased apoptotic process], in Cells, Cultured, Hepatocytes (PMID 12774022)
- [the compound results in increased abundance of Nitric Oxide] which results in increased apoptotic process, in Thymocytes, Cells, Cultured (PMID 10903723, 7673702)
- [the compound results in increased abundance of Nitric Oxide] which results in increased apoptotic process, in Insulin-Secreting Cells, Cell Line (PMID 10698259)
- the compound results in increased apoptotic process, in Pineal Gland, Cells, Cultured (PMID 12220328)
- the compound results in increased apoptotic process, in Myoblasts, Cell Line (PMID 21138475)
- Zinc Sulfate inhibits the reaction [[the compound results in increased abundance of Nitric Oxide] which results in increased apoptotic process], in Thymocytes, Cells, Cultured (PMID 7673702)
- 1-aminobenzotriazole inhibits the reaction [the compound results in decreased inorganic cation transmembrane transport], in Kidney, Epithelial Cells, Cell Line (PMID 12582005)
- 1-aminobenzotriazole inhibits the reaction [[the compound results in decreased inorganic cation transmembrane transport] which results in decreased uptake of Rubidium], in Kidney, Epithelial Cells, Cell Line (PMID 12582005)
- Ketoconazole inhibits the reaction [the compound results in decreased inorganic cation transmembrane transport], in Kidney, Epithelial Cells, Cell Line (PMID 12582005)
- Ketoconazole inhibits the reaction [[the compound results in decreased inorganic cation transmembrane transport] which results in decreased uptake of Rubidium], in Kidney, Epithelial Cells, Cell Line (PMID 12582005)
- Nitric Oxide deficiency inhibits the reaction [the compound results in decreased inorganic cation transmembrane transport], in Kidney, Epithelial Cells, Cell Line (PMID 12582005)
- Nitric Oxide deficiency inhibits the reaction [[the compound results in decreased inorganic cation transmembrane transport] which results in decreased uptake of Rubidium], in Kidney, Epithelial Cells, Cell Line (PMID 12582005)
- the compound results in decreased inorganic cation transmembrane transport, in Kidney, Epithelial Cells, Cell Line (PMID 12582005)
- [the compound results in decreased inorganic cation transmembrane transport] which results in decreased uptake of Rubidium, in Kidney, Epithelial Cells, Cell Line (PMID 12582005)
- the compound inhibits the reaction [Glutathione affects swimming behavior] (PMID 32707044)

Compound: S-Nitroso-N-Acetylpenicillamine (MeSH D026423)
